Regulon: CzrA regulon
Species: Paenibacillus sp. JDR-2
Database: RegPrecise 3
Biological process: Zinc resistance; Nickel resistance; Copper resistance; Cobalt resistance; Cadmium resistance
Effector: Zinc ion, (Zn2+); Silver ion, (Ag+); Nickel ion, (Ni2+); Copper ion, (Cu2+); Cobalt ion, (Co2+); Cadmium, ion (Cd2+)
Regulator family: ArsR
Regulator locus tag: Pjdr2_1132
Regulog: CzrA - Bacillales
Regulator type: Transcription factor
Regulation mode: repressor
Size: 2 genes in 2 operons
Method: comparative genomics reconstruction; positions are relative to the first gene's start codon

Regulated operons:
- cadA. Site: TATATGAGCAAGTATTCATATA at -41 (score 6.7). Genes: cadA (Pjdr2_1130): Cadmium-transporting ATPase (EC 3.6.3.3).
- czcD. Site: CATATGAATAGTTGTTCATATA at -44 (score 6.1). Genes: czcD (Pjdr2_0376): Cation diffusion facilitator family transporter.
